A biochemical reaction

Equation
ITP + D-Mannose <=> IDP + D-Mannose 6-phosphate

Compounds
  ITP (C00081, C10H15N4O14P3)
  IDP (C00104, C10H14N4O11P2)
  D-Mannose (C00159, C6H12O6)
  D-Mannose 6-phosphate (C00275, C6H13O9P)

Substrate-product pairs
  ITP / IDP (RC00002)
  D-Mannose / D-Mannose 6-phosphate (RC00017)

Name of this reaction: ITP:D-mannose 6-phosphotransferase
KEGG reaction R01327

Enzymes
  hexokinase (EC 2.7.1.1)
